cellfate_upp (GINsim logical model, repository sybila/biodivine-boolean-models)

The model presented here is an update of the model of cell fate decision process published in 2010 (Calzone et al). 
- a feedback loop from NFkB to TNF was added
- new nodes representing the mRNA of some entities (or groups of proteins) have been added: mXIAP, mcIAP, and mROS.

For simulation of the population dynamics using UpPMaBoSS, we have added two extra node "DIVISION" and "DEATH".


Species
- FASL: levels 0-1; fixed. Note that TNF but not Fas-induced apoptosis leads to RIP1-mediated NFkB activation (Ting et al. EMBO J. 1996). pubmed: 12485619 Also, CD95 (= Fas, Apo-1) can trigger both survival and death.  Wajant et al, Growth factor reviews 2003 When apoptosis in blocked, activation of NFkB pathway via Fas can be as strong as TNF induced NFkB activation. pubmed: 8947041  Kreuz et al. JCB 2004 "With the exception of necrosis induction, caspase-8 is necessary for all other Fas signaling events" For activation of NF-kB, the enzymatic activity of caspase-8 is not needed. pubmed: 15289496 	 Matsumara et al. JCB
- TNF: levels 0-1. PMID: 9529147 The death domain kinase RIP mediates the TNF-induced NF-kappaB signal  TNF but not Fas-induced apoptosis leads to RIP1-mediated NFkB activation (Ting et al. EMBO J. 1996 15: 6189-6196).  PMID: 16469705 The proinflammatory cytokine tumor necrosis factor (TNF) alpha signals both cell survival and death.   11121439 Matsumara et al. JCB 2000 Genotoxic agents that cause apoptosis also cause necrosis in several cell lines when the apoptotic process is inhibited by caspase inhibitors (Lemaire et al. 1998)   PMID: 14668343 Vanden Berghe e al, JBC 2004 "TNFR1-induced necrosis can occur in
- TNFR: levels 0-1. TNFR1, TRADD and TRAF2 are implicitely included in the complex which, with RIP1, corresponds to complex I  Rangamani et al. Biotechnol Bioeng. 2007 Formation of this complex within 30 min pubmed: 17171720
- DISC_TNF: levels 0-1. Rangamani et al. Biotechnol Bioeng. 2007 ComplexII is composed of TRADD, TRAF2, FADD and caspase-8 but not TNFR1 (Micheau and Tschopp, 2003) Formation of this complex within 60 min (follows complexI) pubmed: 17171720  Micheau O, Tschopp J. Cell 2003 When NF-B is activated by complex I, complex II harbors the caspase-8 inhibitor FLIPL and the cell survives pubmed: 12887920
- DISC_FAS: levels 0-1. procaspase8 is also called FLICE
- FADD: levels 0-1; fixed. Kreuz et al. JCB 2004 "With the exception of necrosis induction, caspase-8 is necessary for all other Fas signaling events" For activation of NF-kB, the enzymatic activity of caspase-8 is not needed. pubmed: 15289496  Denecker et al. Cell Mol Life Sci. 2001 "Enforced oligomerization of FADD in Jurkat cells, pre-treated with zVAD-fmk or deficient for procaspase-8, has been demonstrated to result in necrotic cell death, whereas the same FADD construct induced apoptosis in wild-type Jurkat cells" + "The bifurcation between apoptotic and necrotic signaling, at least during TNF-induced necrosis of
- RIP1: levels 0-1. In TNF stimulated cells, RIP1 translocates to mitochondria, suggesting a role in this DD kinase in the displacement of CypD from ANT. The direct consequence is enhanced production of ROS and diminished ATP production.  Lamkanfi M et al. Cell death Differ 2007 cFLIP is cleaved by casp8 and recruits TRAF2 and RIP1 to induce NF-kB activation. pubmed: 17053807  Festjens N et al, Cell Death Differ 2007 RIP1, a kinase on the crossroads of a cell's decision to live or die. pubmed: 17301840  Kelliher, Immunity 1998 The death domain kinase RIP mediates the TNF-induced NF-kappaB signal pubmed: 9529147
- RIP1ub: levels 0-1. Festjens, N. Cell Death Differ 14, 400-410(2007). RIP1 polyubiquitinated within  complex I recruits member of the IKK complex NEMO upstream of NF-kB activation  Lee, T.H. J Biol Chem 279, 33185-91(2004). The kinase activity of Rip1 is not required for tumor necrosis factor-alpha-induced IKK activation
- RIP1K: levels 0-1. RIP1K corresponds to the kinase activity of RIP1  PMID: 11101870 Holler et al. "Fas triggers an alternative, caspase-8-independent cell death pathway using the kinase RIP as effector molecule."  "Unlike the role of RIP1 in recruitment of IKK-complex to the TNFR, which leads to the activation of NFkB, the kinase activity of RIP has death-promoting activity that is indispensable."  Festjens, N. Cell Death Differ 14, 400-410(2007). RIP1 polyubiquitinated within  complex I recruits member of the IKK complex NEMO upstream of NF-kB activation  Lee, T.H. J Biol Chem 279, 33185-91(2004). The kinase ac
- IKK: levels 0-1. List of all target genes of NFkB at: http://people.bu.edu/gilmore/nf-kb/target/index.html#regu  Kelliher et al. Immunity, 1998 The death domain kinase RIP mediates the TNF-induced NF-kappaB signal pubmed: 9529147  Ting et al. EMBO J. 1996  TNF but not Fas-induced apoptosis leads to RIP1-mediated NFkB activation   Wajant, JCB 2000 "overexpression of cellular FLICE inhibitory protein (cFLIP) inhibited death receptor-induced NF-kappa B activation. Thus, a novel functional role of cFLIP as a negative regulator of gene induction by death receptors became apparent. " "Overexpression of FLIPL inhibit
- NFKB1: levels 0-1. Luo JL, Kamata H, Karin M. 2005 NF-kB can also prevent programmed necrosis by inducing genes encoding antioxidant proteins pubmed: 16200195  Morgan et al. 2008 TNF induced NFkB activation can reduce ROS levels via increased expression of the antioxidant proteins FHC and MnSOD  pubmed: 18301379
- CASP8: levels 0-1. Activated by complex II  Lamkanfi et al. Cell Death Differ, 2007 When casp8 is activated, it cleaves cFLIP (Not included in the graph) Caspase-8 is activated within the DISC pubmed: 17053807  Chen and Wang, Apoptosis 2002 Fas assembles the DISC, formed by FADD, Casp8 and 10. pubmed: 12101390  Medema, J.P. EMBO J 16, 2794-804(1997). Upon Fas engagement, CASP8 is recruited to the DISC through interaction with FADD, which leads to its activation by proteolytic cleavage
- BAX: levels 0-1. Bax and Bak oligomerize and are inserted into the OMM.  Ow et al, Nature 2008 Truncated Bid (tBid) induces the oligomerization of Bax and Bak and the formation of pores that permits the release of proteins in the cytosol. (implied in the arrow CASP8 => Bax) pubmed: 18568041  Wei et al, Science 2001 "Proapoptotic BAX and BAK: a requisite gateway to mitochondrial dysfunction and death." pubmed: 11326099  Orrenius et al, Annual Review of pharmacology and toxicology, 2007 Bcl-2, Bcl_XL, Mcl-1 and Bcl-w prevent the oligomerization of Bax and Bak. pubmed: 17029566  Karin et al, Nature Immunol. 2002
- BCL2: levels 0-1. Localized to the mitochondrial outer membrane   Transcriptional regulation of bcl-2 by nuclear factor kappa B Also a transcription factor of Bcl_XL pubmed: 11704864
- ROS: levels 0-1. Morgan, Cell Res, 2008 "The mechanism of superoxide generation further establishes RIP1 as the central molecule in ROS production and cell death initiated by TNF and other death receptors." pubmed: 18301379  Leist, Nat. Rev. Mol. Cell Biol. 2001 "RIP1 initiates caspase-independent necrosis pathway mediated by the formation of ROS". pubmed: 11483992   Cai et Jones, J Biol Chem, 1998 ROS can be generated by: - inhibition of electron transfer - accumulation of reducing equivalents in the middle portion of the electron transport chain - direct one-electron transfer to 02 to produce superoxide pubm
- ATP: levels 0-1. Gogvadze et al, Curr Protoc cell Biol, 2003 Cancer cells produce most of their ATP through glycolysis pubmed: 18228423  Matsumara et al, JBC 2000 loss of {Delta}{Psi}m would reduce the cellular ATP level, which may lead to necrotic cell death (Eguchi et al. 1997 Down;  Leist et al. 1997
- MPT: levels 0-1. This corresponds to the permeabilization of apoptotic mitochondria.  MPT=0 : normal and sane case MPT = 1: - Mitochondria responsive to death signals and leading to apoptotic situation - when signals are too high or cellular conditions not "proper" for apoptosis, then necrosis.
- MOMP: levels 0-1
- SMAC: levels 0-1. IAP1 et IAP2  SMAC promotes the autoubiquitination and degradation of the IAP.  Varfolomeev E, Goncharov T, Fedorova AV, Dynek JN, Zobel K, Deshayes K, Fairbrother WJ, Vucic D. JBC 2008 pubmed: 18621737  Du, C. Cell 102, 33-42(2000). Smac/DIABLO is released during MPT in the cytosol, where it inactivates caspase inhibitor XIAP
- cIAP: levels 0-1. IAP= IAP1 + IAP2  pubmed: 18621737 Varfolomeev E, Goncharov T, Fedorova AV, Dynek JN, Zobel K, Deshayes K, Fairbrother WJ, Vucic D. JBC 2008  IAP is adding a lysine 63 ubiquitin on RIP1 Activation effect => subject of controversy pubmed: 18621737 Varfolomeev E, Goncharov T, Fedorova AV, Dynek JN, Zobel K, Deshayes K, Fairbrother WJ, Vucic D. JBC 2008
- Cyt_c: levels 0-1. Cyt_c represents the release of cytochrome c from the mitochondria.  Ow YP, Green DR, Hao Z, Mak TW. Nat Rev Mol Cell Biol. 2008 Cyt c is localized in the mitochondrial intermembrane space and is part of the mitochondrial electron transport chain . pubmed: 18568041  Karin M, Lin A. Nat Immunol. 2002 Cytochrome c is released when cardiolipin, to which it is attached, is oxidized pubmed: 11875461
- XIAP: levels 0-1
- apoptosome: levels 0-1. XIAP inhibits caspase-9 which is a composant of the apoptosome complex
- CASP3: levels 0-1. Wajant et al, Growth factor reviews 2003 Caspase 3 is capable of activating caspase-8 outside the DISC pubmed: 12485619  Caspase 3 cleaves members of the NFkB pathway
- cFLIP: levels 0-1. Micheau, Mol. Cell Biol. 2001 NF-kappaB signals induce the expression of c-FLIP pubmed: 11463813  Lamkanfi, Cell Death Differ, 2007 cFLIP modulates casp8 activation. In the absence of cFLIP, casp8 is released from the DISC and fully activated. Low concentrations of cFLIP: casp8 binds with cFLIP and limited casp8 is activated => eithrt NFkB or apoptosis is activated. High concentrations of cFLIP: procasp8 cannot be recruited and NFkB is activated. NOTE: cFLIP is cleaved and activated by casp8 (residual casp8 at low concentrations of casp8 are enough to activate cFLIP). How to do that in discret
- mROS: levels 0-1
- mcIAP: levels 0-1
- mXIAP: levels 0-1
- NonACD: levels 0-1. ROS affects tyrosine phosphatases. ROS affects the activity of proteins from the MAPK, p38 and JNK pathways.  Wajant et al, growth Factor reviews 2003. Fas-induced necrosis requires the adaptator protein FADD and the Fas-interacting serine/threonine kinase RIP, whereas caspase-8 seems to be dispensible pubmed: 12485619  Wajant et al. Cell death Diff, 2003 ROS production causes DNA damage which leads to the activation of PARP-1. Excessive action of PARP-1 uses a lot of ATP which leads to ATP depletion. pubmed: 12655295
- Apoptosis: levels 0-1
- Survival: levels 0-1
- DIVISION: levels 0-1
- DEATH: levels 0-1

Logical rules
- TNF: level 1 if NFKB1 or TNF; otherwise 0
   inputs: TNF (activates), NFKB1 (activates)
- TNFR: level 1 if TNF:1; otherwise 0
   inputs: TNF (activates)
   PMID 17171720
- DISC_TNF: level 1 if FADD:1 and TNFR:1; otherwise 0
   inputs: TNFR (activates), FADD (activates)
   PMID 17171720, PMID 11315185, PMID 9832562, PMID 12887920
- DISC_FAS: level 1 if FASL:1 and FADD:1; otherwise 0
   inputs: FASL (activates), FADD (activates)
- RIP1: level 1 if (DISC_FAS:1 or TNFR:1) and not CASP8; otherwise 0
   inputs: DISC_FAS (activates), TNFR (activates), CASP8 (inhibits)
   PMID 17053807, PMID 17301840, PMID 9529147, PMID 10521396, PMID 11483992, PMID 11875461
- RIP1ub: level 1 if cIAP:1 and RIP1:1; otherwise 0
   inputs: RIP1 (activates), cIAP (activates)
   PMID 15175328
- RIP1K: level 1 if RIP1:1; otherwise 0
   inputs: RIP1 (activates)
- IKK: level 1 if RIP1ub:1; otherwise 0
   inputs: RIP1ub (activates)
   PMID 17435549, PMID 9529147, PMID 10823821, PMID 15289496
- NFKB1: level 1 if IKK:1 and not CASP3; otherwise 0
   inputs: IKK (activates), CASP3 (inhibits)
   PMID 16200195, PMID 18301379
- CASP8: level 1 if (DISC_TNF or DISC_FAS:1 or CASP3) and not cFLIP; otherwise 0
   inputs: cFLIP (inhibits), DISC_TNF (activates), DISC_FAS (activates), CASP3 (activates)
   PMID 17053807, PMID 12101390, PMID 12887920
- BAX: level 1 if CASP8:1 and not BCL2; otherwise 0
   inputs: BCL2 (inhibits), CASP8 (activates)
   PMID 18568041, PMID 11326099, PMID 17029566, PMID 11875461
- BCL2: level 1 if NFKB1:1; otherwise 0
   inputs: NFKB1 (activates)
   PMID 11704864
- ROS: level 1 if mROS and (RIP1K or MPT); otherwise 0
   inputs: MPT (activates), mROS (activates), RIP1K (activates)
   PMID 18301379, PMID 11483992, PMID 9565547, PMID 17588511, PMID 18228423, PMID 18568041
- ATP: level 1 if not MPT; otherwise 0
   inputs: MPT (inhibits)
   PMID 18228423, PMID 11121439
- MPT: level 1 if not BCL2 and ROS:1; otherwise 0
   inputs: ROS (activates), BCL2 (inhibits)
- MOMP: level 1 if BAX:1 or MPT:1; otherwise 0
   inputs: MPT (activates), BAX (activates)
- SMAC: level 1 if MOMP; otherwise 0
   inputs: MOMP (activates)
   PMID 18621737, PMID 10929711
- cIAP: level 1 if mcIAP and not SMAC:1; otherwise 0
   inputs: mcIAP (activates), SMAC (inhibits)
- Cyt_c: level 1 if MOMP; otherwise 0
   inputs: MOMP (activates)
   PMID 11875461, PMID 18568041
- XIAP: level 1 if mXIAP and not SMAC; otherwise 0
   inputs: SMAC (inhibits), mXIAP (activates)
- apoptosome: level 1 if Cyt_c:1 and ATP and not XIAP; otherwise 0
   inputs: XIAP (inhibits), ATP (activates), Cyt_c (activates)
- CASP3: level 1 if apoptosome and not XIAP; otherwise 0
   inputs: XIAP (inhibits), apoptosome (activates)
   PMID 12485619
- cFLIP: level 1 if NFKB1:1; otherwise 0
   inputs: NFKB1 (activates)
   PMID 11359904, PMID 17435549, PMID 11463813, PMID 17053807, PMID 16469705
- mROS: level 1 if not NFKB1; otherwise 0
   inputs: NFKB1 (inhibits)
- mcIAP: level 1 if NFKB1; otherwise 0
   inputs: NFKB1 (activates)
- mXIAP: level 1 if NFKB1; otherwise 0
   inputs: NFKB1 (activates)
- NonACD: level 1 if not ATP; otherwise 0
   inputs: ATP (inhibits)
   PMID 12485619, PMID 12655295
- Apoptosis: level 1 if CASP3; otherwise 0
   inputs: CASP3 (activates)
- Survival: level 1 if NFKB1:1; otherwise 0
   inputs: NFKB1 (activates)
- DIVISION: level 1 if Survival; otherwise 0
   inputs: Survival (activates)
- DEATH: level 1 if NonACD or Apoptosis; otherwise 0
   inputs: Apoptosis (activates), NonACD (activates)